Lung cancer
Organism: Homo sapiens
Source: UniProt tissue, tissue

Members (8):
1. ARHGAP27, ARMC12, CDCP1, HOPX, MIR17HG, PASD1, PDCD4, STIL